Lipoprotein biosynthesis (diacylglyceryl transfer) in Polaromonas naphthalenivorans (strain CJ2)

Class: Protein modification

Member: Phosphatidylglycerol--prolipoprotein diacylglyceryl transferase, gene lgt (Pnap_2874), UniProt A1VR95, EC 2.5.1.145
  L-cysteinyl-[prolipoprotein] + a 1,2-diacyl-sn-glycero-3-phospho-(1'-sn-glycerol) = an S-1,2-diacyl-sn-glyceryl-L-cysteinyl-[prolipoprotein] + sn-glycerol 1-phosphate + H(+) [RHEA:56712]
  Location: Cell inner membrane; Multi-pass membrane protein
  Function: Catalyzes the transfer of the diacylglyceryl group from phosphatidylglycerol to the sulfhydryl group of the N-terminal cysteine of a prolipoprotein, the first step in the formation of mature lipoproteins.
  Evidence for the pathway: by sequence model
